MNXR179424: RXN-2007

Reaction: benzoate + O2 + NADPH = NADP(+) + salicylate
Not balanced or not checked.
Compounds:
- benzoate (MNXM217; chebi:16150), C7H5O2, charge -1, SMILES O=C([O-])C1=CC=CC=C1
- O2 (MNXM735438; chebi:15379), O2, charge 0, SMILES O=O
- NADPH (MNXM738702; chebi:57783), C21H26N7O17P3, charge -4, SMILES NC(=O)C1=CN([C@@H]2O[C@H](COP(=O)([O-])OP(=O)([O-])OC[C@H]3O[C@@H](N4C=NC5=C4N=CN=C5N)[C@H](OP(=O)([O-])[O-])[C@@H]3O)[C@@H](O)[C@H]2O)C=CC1
- NADP(+) (MNXM5; chebi:58349), C21H25N7O17P3, charge -3, SMILES NC(=O)C1=CC=C[N+]([C@@H]2O[C@H](COP(=O)([O-])OP(=O)([O-])OC[C@H]3O[C@@H](N4C=NC5=C4N=CN=C5N)[C@H](OP(=O)([O-])[O-])[C@@H]3O)[C@@H](O)[C@H]2O)=C1
- salicylate (MNXM730078; chebi:30762), C7H5O3, charge -1, SMILES O=C([O-])C1=C(O)C=CC=C1

The same reaction in each source database:
- ModelSEED rxn30801 (RXN-2007; reac_686): NADPH + O2 + Benzoate = NADP + SALC
